Tryptophan synthase alpha chain (gene TRPA, UniProt Q4L680, HMDBP13041)

Organism: Staphylococcus haemolyticus JCSC1435
EC: 4.2.1.20
Specific function: The alpha subunit is responsible for the aldol cleavage of indoleglycerol phosphate to indole and glyceraldehyde 3-phosphate.
Domains: Trp_syntA (PF00290)

Pathways
Biosynthesis of amino acids (map01230); Biosynthesis of secondary metabolites (map01110); Glycine, serine and threonine metabolism (map00260); L-tryptophan biosynthesis; Phenylalanine, tyrosine and tryptophan biosynthesis (map00400)

Gene Ontology
Molecular function: tryptophan synthase activity

References
PMID 16237012